# CD46
Organism: Homo sapiens
Protein name: Membrane cofactor protein

Ligands in cell-cell communication lists:
1. C3 (Complement C3): listed by Baccin 2019 (via LIANA), CellTalkDB, Cellinker (via LIANA), EMBRACE (via LIANA), LIANA consensus, LRdb, NicheNet v2, OmniPath ligrecextra, Ramilowski 2015, connectomeDB2020, iTALK; secreted ligand; literature supported; PMID 1717583, 23086448, 8666815, 18796626, 27013439, 11971006, 10960475, 2141838
2. JAG1 (Protein jagged-1): listed by CellPhoneDB (via LIANA), CellPhoneDB v5, CellTalkDB, ConnectomeDB2025, ICELLNET v2, LIANA consensus, LRdb, NicheNet v1, NicheNet v2, OmniPath ligrecextra, connectomeDB2020; ligand-receptor; plasma membrane ligand; predicted; PMID 23086448
3. C4B (Complement C4-B): listed by CellTalkDB, ConnectomeDB2025, LIANA consensus, LRdb, OmniPath ligrecextra, Ramilowski 2015, connectomeDB2020, iTALK; secreted ligand; literature supported; PMID 1717583, 8666815
4. C4A (Complement C4-A): listed by Baccin 2019 (via LIANA), Cellinker (via LIANA), LIANA consensus, NicheNet v2
5. C4B+2: listed by Cellinker (via LIANA)
6. C4B_2: listed by NicheNet v2
7. ITGB1 (Integrin beta-1): listed by NicheNet v1; predicted